Reaction class: C1x-C2x:*-*:C8y+C8y-C2y+C8y; C8y-C1y:*-*:C1b+C8y+C8y-C1b+C1z+C2y; C8y-C1z:*-C1a:C1b+C8y+C8y-C1b+C1y+C2y; N4x-N2x:*-*:C8y+C8y-C2y+C2y
KEGG reaction class RC01777 (atom-type changes at the reaction centre, the different atoms and the matched atoms)

[Substrate-product pairs]
* Uroporphyrinogen III / Precorrin 1

[Reactions]
* S-Adenosyl-L-methionine + Uroporphyrinogen III <=> S-Adenosyl-L-homocysteine + Precorrin 1 (R07237)
